enox1 (ZFIN:ZDB-GENE-081104-328)
GO-CAM causal activity model. Organism: Danio rerio.

Annotated activities:
- enox1 acts causally upstream of or within vasculature development [PMID 24247717]